MNXR200108: reaction in the MetaNetX namespace

Reaction: PMF [side 1] + keto-D-fructose [side 1] = PMF [side 2] + keto-D-fructose [side 2]
Mass and charge balanced. Transport between compartments.
Compounds:
- PMF (MNXM01; mnx:PMF), H, charge 1, SMILES [H+]
- keto-D-fructose (MNXM1363863; chebi:48095), C6H12O6, charge 0, SMILES O=C(CO)[C@@H](O)[C@H](O)[C@H](O)CO

The same reaction in each source database:
- MetaCyc RXN-23529: D-fructose [outside] + H+ [outside] => D-fructose [inside] + H+ [inside]
